IPO8: pathway-derived functional interactions
Reactome functional interaction network. Organism: Homo sapiens.

IPO8 is acted on by [catalysis] AAAS, NDC1, NUP107, NUP133, NUP153, NUP155, NUP160, NUP188, NUP205, NUP210, NUP214, NUP35, NUP37, NUP42, NUP43, NUP50, NUP54, NUP58, NUP62, NUP85, NUP88, NUP93, NUP98, POM121, POM121C, RAE1, RANBP2, SEC13, SEH1L, TPR.
IPO8 is acted on by [expression control] STAT1.
IPO8 is functionally linked, without direction, to [same complex, shared input] AGO2, RAN.